Receptor: MRAP
Organism: Homo sapiens
Protein name: Melanocortin-2 receptor accessory protein

Ligands in cell-cell communication lists:
POMC (Pro-opiomelanocortin): listed by Cellinker (via LIANA), LIANA consensus